Organism: Homo sapiens

Regulation collected from pathway and interaction resources:
- AR (Androgen receptor) regulates transcription of [this gene product] [HTRIdb; PMID 20610535]

Intercellular roles and location: intracellular, receptor, transmembrane

Target: CYP39A1
Identifier: Q9NYL5
Protein name: 24-hydroxycholesterol 7-alpha-hydroxylase